Relations of Homo sapiens NUTM2A-AS1 in Comparative Toxicogenomics Database, through Pathway Commons

NUTM2A-AS1 is affected by (+)-catechin [PMID 24763279]; Lactic Acid [PMID 30851411]; aflatoxin B1 [PMID 27153756]; benzo[a]pyrene [PMID 30157460]; doxorubicin [PMID 29803840]; methylmercury chloride [PMID 28001369]; methylparaben [PMID 31745603]; valproic acid [PMID 29154799].